Organism: Plasmodium falciparum 3D7
Source: Malaria Parasite Metabolic Pathways (MPMP)

Roles in the map and the genes that fill them:
- PF3D7_0402000: Plasmodium exported protein (PHISTa), unknown function
- PF3D7_1478000: gametocyte exported protein 17 Plasmodium exported protein (PHISTa), unknown function
- PF3D7_1253300
- PF3D7_0102000
- PF3D7_0424900: Plasmodium exported protein (PHISTa), unknown function
- PF3D7_0712900: erythrocyte membrane protein 1, PfEMP1
- PF3D7_0632500: erythrocyte membrane protein 1, PfEMP1
- PF3D7_0425300
- PF3D7_1100200: erythrocyte membrane protein 1, PfEMP1
- PF3D7_1100100: erythrocyte membrane protein 1, PfEMP1
- PF3D7_0425400: Plasmodium exported protein (PHISTa), unknown function
- PF3D7_0601700
- PF3D7_0800300: erythrocyte membrane protein 1, PfEMP1
- PF3D7_1478500
- PF3D7_0115100: Plasmodium exported protein (PHISTa), unknown function
- PF3D7_0800600: Plasmodium exported protein (PHISTa), unknown function
- PF3D7_0831750
- PF3D7_0420700: erythrocyte membrane protein 1, PfEMP1
- PF3D7_1240900: erythrocyte membrane protein 1, PfEMP1
- PF3D7_0221900
- PF3D7_0425800
- PF3D7_1000700
- PF3D7_0819500: conserved protein, unknown function
- PF3D7_1001100: acyl-CoA binding protein, isoform 1, ACBP1
- PF3D7_1001300
- PF3D7_1100600
- PF3D7_1149700: Plasmodium exported protein (PHISTa), unknown function
- PF3D7_1253100: Plasmodium exported protein (PHISTa), unknown function
- PF3D7_0712800: erythrocyte membrane protein 1, PfEMP1
- PF3D7_0600200
- PF3D7_1253900
- PF3D7_1301100
- PF3D7_1301500: Plasmodium exported protein (PHISTa), unknown function
- PF3D7_1372000: Plasmodium exported protein (PHISTa), unknown function
- PF3D7_1400900
- PF3D7_1477700: Plasmodium exported protein (PHISTa), unknown function
- PF3D7_1479200: Plasmodium exported protein (PHISTa), unknown function
- PF3D7_1479300
- PF3D7_1477300: Plasmodium exported protein (PHIST), unknown function
- PF3D7_1477400: Plasmodium exported protein (PHIST), unknown function
- PF3D7_0831300: gametocyte exported protein 13 Plasmodium exported protein, unknown function
- PF3D7_0401800: Plasmodium exported protein (PHISTb), unknown function
- PF3D7_0402100
- PF3D7_0424600: plasmodium exported protein (phistb)
- PF3D7_1102500: gametocyte exported protein 2 Plasmodium exported protein (PHISTb), unknown function
- PF3D7_1401600: Plasmodium exported protein (PHISTb), unknown function; MEC domain-containing protein
- PF3D7_1201000: Plasmodium exported protein (PHISTb), unknown function
- PF3D7_0731300: Plasmodium exported protein (PHISTb), unknown function
- PF3D7_0936900
- PF3D7_1252800
- PF3D7_1240600
- PF3D7_0601500
- PF3D7_0631100: Plasmodium exported protein (PHISTb), unknown function
- PF3D7_0902700
- PF3D7_0937000: Plasmodium exported protein (PHISTb), unknown function; MEC domain-containing protein
- PF3D7_0201600
- PF3D7_0424800: Plasmodium exported protein (PHISTb), unknown function
- PF3D7_0532400: lysine-rich membrane-associated PHISTb protein
- PF3D7_0702100
- PF3D7_0831000: Plasmodium exported protein (PHISTb), unknown function gametocyte exported protein 9
- PF3D7_1252700: Plasmodium exported protein (PHISTb), unknown function
- PF3D7_1372100
- PF3D7_1476200
- PF3D7_1476300: Plasmodium exported protein (PHISTb), unknown function
- PF3D7_1477500: Plasmodium exported protein (PHISTb), unknown function
- PF3D7_0102200: ring-infected erythrocyte surface antigen
- PF3D7_1149500
- PF3D7_1149200: ring-infected erythrocyte surface antigen
- PF3D7_0201700: DnaJ protein, putative
- PF3D7_0220100: DnaJ protein, putative
- PF3D7_1038800: RESA-like protein with PHIST and DnaJ domains? MEC domain-containing protein
- PF3D7_1201100: RESA-like protein with PHIST and DnaJ domains; MEC domain-containing protein
- PF3D7_0424000
- PF3D7_1200600: erythrocyte membrane protein 1, PfEMP1
- PF3D7_0936600: Plasmodium exported protein (PHISTc), unknown function gametocyte exported protein 5
- PF3D7_0936800: Plasmodium exported protein (PHISTc), unknown function
- PF3D7_0937800
- PF3D7_0731100: gametocyte exported protein 11 EMP1-trafficking protein
- PF3D7_0801000: Plasmodium exported protein PHISTc
- PF3D7_0202100
- PF3D7_0219700: gametocyte exported protein 20 Plasmodium exported protein (PHISTc), unknown function
- PF3D7_0219800: Plasmodium exported protein (PHISTc), unknown function
- PF3D7_0532200
- PF3D7_0830600: Plasmodium exported protein (PHISTc), unknown function
- PF3D7_1001700
- PF3D7_1001800: Plasmodium exported protein (PHISTc), unknown function
- PF3D7_1016500: Plasmodium exported protein (PHISTc), unknown function
- PF3D7_1016600: Plasmodium exported protein (PHISTc), unknown function
- PF3D7_1016700: Plasmodium exported protein (PHISTc), unknown function
- PF3D7_1016800
- PF3D7_1148700: Plasmodium exported protein (PHISTc), unknown function gametocyte exported protein 12
- PF3D7_1200900: Plasmodium exported protein (PHISTc), unknown function
- PF3D7_0532300: Plasmodium exported protein (PHISTb), unknown function

Pathway name: Exported proteins containing a PHIST domain

Category: Physiology > Protein Export
